Pathway figure: Efficacy and Safety of Tranexamic Acid in Cancer Surgery. An Update of Clinical Findings and Ongoing Research
Paper: Efficacy and Safety of Tranexamic Acid in Cancer Surgery. An Update of Clinical Findings and Ongoing Research. Tamara Zec, et al. J Multidiscip Healthc. 2022;15:1427-1444. PMC9270886, F1
Possible Homo sapiens genes, matched automatically to the figure's text: FGA, FGB, FGG, PLG, SERPINB2, SERPINE1, PLAU, PRAP1, HADHA, PLAT, OTOR

Caption: The fibrinolytic pathway is altered in cancer surgery. Cancer cells can interefere with the fibrinolysis by increasing the fibrinolytic activity through the expression on their cell surface of different tissue plasminogen activator factors. They can also induce the production of factors that limit the lysis of the blood clot. Hyperfibrinolysis is triggered by surgery. Tranexamic acid (TXA) is a synthetic reversible competitive inhibitor to the lysine receptor found on plasminogen. The binding of this receptor inhibits plasmin activation and delays natural fibrinolysis. TXA can also excert an anti-inflammatory effect by reducing the activation of monocytes and neutrophiles; it reduces the complement activation and, probably, could have an anticancer effect.
